(S,S)-butanediol biosynthesis

Source: MetaCyc pathway diagram

Identifier: PWY-6390

Processes:
1. NAD+ + (S,S)-2,3-butanediol <=> H+ + (S)-acetoin + NADH
   catalysed by: BudC; diacetyl (acetoin) reductase; ButA (needs or is activated by Co2+, Mn2+, Ba2+, Ca2+) (inhibited by Cu2+, Hg2+)
